Alanine and Aspartate Metabolism in Salmonella pan-reactome
Subsystem of iYS1720, a genome-scale metabolic model of Salmonella pan-reactome. It holds 11 reactions and 13 genes.

1. Valine-pyruvate aminotransferase, EC 2.6.1.66
   3-Methyl-2-oxobutanoate + L-Alanine → Pyruvate + L-Valine  (cytosol)
   Genes: AvtA or ECW_m0817

2. L-alanine transaminase, EC 2.6.1.2
   2-Oxoglutarate + L-Alanine ⇌ L-Glutamate + Pyruvate  (cytosol)

3. Aspartate transaminase, EC 2.6.1.1
   2-Oxoglutarate + L-Aspartate ⇌ L-Glutamate + Oxaloacetate  (cytosol)
   Genes: AspC

4. Valine-pyruvate aminotransferase, EC 2.6.1.66
   3-Methyl-2-oxobutanoate + L-Alanine → Pyruvate + L-Valine  (cytosol)
   Genes: AvtA

5. Alanine racemase, EC 5.1.1.1
   L-Alanine ⇌ D-Alanine  (cytosol)
   Genes: Alr or DadX

6. D-Amino acid dehydrogenase, EC 1.4.99.1
   D-Alanine + FAD + H2O → FADH2 + Ammonium + Pyruvate  (cytosol)
   Genes: DadA

7. L-asparaginase, EC 3.5.1.38, 3.5.5.4, 3.5.1.1
   L-Asparagine + H2O → L-Aspartate + Ammonium  (periplasm)
   Genes: AnsB

8. L-asparaginase, EC 3.5.1.38, 3.5.5.4, 3.5.1.1
   L-Asparagine + H2O → L-Aspartate + Ammonium  (cytosol)
   Genes: AnsA or YbiK or None

9. Asparagine synthase (glutamine-hydrolysing), EC 6.3.5.4
   L-Aspartate + ATP + L-Glutamine + H2O → AMP + L-Asparagine + L-Glutamate + H+ + Diphosphate  (cytosol)
   Genes: AsnB

10. Asparagine synthetase, EC 6.3.1.1, 6.3.5.4
   L-Aspartate + ATP + Ammonium → AMP + L-Asparagine + H+ + Diphosphate  (cytosol)
   Genes: AsnA

11. L-aspartase, EC 4.3.1.1
   L-Aspartate → Fumarate + Ammonium  (cytosol)
   Genes: AspA